Organism: Haemophilus influenzae (strain PittGG)

Member: 2-dehydro-3-deoxyphosphooctonate aldolase, gene kdsA (CGSHiGG_00170), UniProt A5UEF6, EC 2.5.1.55
  D-arabinose 5-phosphate + phosphoenolpyruvate + H2O = 3-deoxy-alpha-D-manno-2-octulosonate-8-phosphate + phosphate [RHEA:14053]
  Location: Cytoplasm
  Evidence for the pathway: by sequence model
Member: 3-deoxy-manno-octulosonate cytidylyltransferase, gene kdsB (CGSHiGG_02800), UniProt A5UFM6, EC 2.7.7.38
  3-deoxy-alpha-D-manno-oct-2-ulosonate + CTP = CMP-3-deoxy-beta-D-manno-octulosonate + diphosphate [RHEA:23448]
  Location: Cytoplasm
  Function: Activates KDO (a required 8-carbon sugar) for incorporation into bacterial lipopolysaccharide in Gram-negative bacteria.
  Evidence for the pathway: by sequence model

Pathway: lipopolysaccharide biosynthesis (bacterial outer membrane biogenesis) in Haemophilus influenzae (strain PittGG).
